# ola-miR-430a

Organism: Oryzias latipes
Source: miRTarBase
Content: experimentally tested microRNA to target interactions; genes are those of the organism named

Repressed targets with strong evidence (1):
- tdrd7b (tudor domain containing 7 b): GFP reporter assay, Northern blot; PMID 19770025
